Shp-2 functions in promoting cell growth and survival
Shp-2 Tyrosine Phosphatase Functions as a Negative Regulator of the Interferon-Stimulated Jak/STAT Pathway. Min You, et al. Mol Cell Biol. 1999 Mar;19(3):2416-2424. PMC84034, F8

A model for Shp-2 functions in promoting cell growth and survival. We and others have shown previously that protein tyrosine phosphatase Shp-2 promotes mitogenic signaling pathways. Evidence is presented in this study that Shp-2 also acts as a survival factor in protecting cells against the cytotoxic effect of IFNs through modulation of Jak/STAT activities. Therefore, we propose a model in which the positive role of Shp-2 in cell growth and survival is contributed by its promotion of mitogenic signals and suppression of Jak/STAT activities.

Automatic matches of the figure's words to Homo sapiens gene names (unchecked): MAPK1, MAPK3, JAK1, JAK2, JAK3, TYK2, HRAS, KRAS, NRAS, PTPN11, STAT5B, STAT1, STAT2, STAT3, STAT4, STAT5A, STAT6
